RHEA:26313: 2-amino-4,5-dihydroxy-6-oxo-7-(phosphonooxy)heptanoate synthase

Enzyme classification: EC 4.1.2.56, 2-amino-4,5-dihydroxy-6-oxo-7-(phosphonooxy)heptanoate synthase
Equation: 2-amino-4,5-dihydroxy-6-oxo-7-(phosphooxy)heptanoate = L-aspartate 4-semialdehyde + dihydroxyacetone phosphate
Left side:
- 2-amino-4,5-dihydroxy-6-oxo-7-(phosphooxy)heptanoate [2-azaniumyl-4,5-dihydroxy-6-oxo-7-(phosphonatooxy)heptanoate(2−)]: CHEBI:58898; formula C7H12NO9P, charge -2; SMILES [NH3+]C(CC(O)C(O)C(=O)COP(=O)([O-])[O-])C(=O)[O-]
Right side:
- L-aspartate 4-semialdehyde [L-aspartic acid 4-semialdehyde zwitterion]: CHEBI:537519; formula C4H7NO3, charge 0; SMILES [NH3+][C@@H](CC=O)C(=O)[O-]
- dihydroxyacetone phosphate [glycerone phosphate(2−)]: CHEBI:57642; formula C3H5O6P, charge -2; SMILES O=C(CO)COP(=O)([O-])[O-]
Reaction SMILES (left to right): [NH3+]C(CC(O)C(O)C(=O)COP(=O)([O-])[O-])C(=O)[O-]>>[H]C(=O)C[C@H]([NH3+])C(=O)[O-].O=C(CO)COP(=O)([O-])[O-]
Status: approved, chemically balanced.
Cross-references: MetaCyc RXN-13865; KEGG R10673

Enzymes curated in Swiss-Prot (2 proteins, 2 organisms):
- Streptomyces griseus: griI, 2-amino-4,5-dihydroxy-6-oxo-7-(phosphonooxy)heptanoate synthase (A0JC77; experimental; PMID:17003031)
- Streptomyces griseus subsp. griseus (strain JCM 4626 / CBS 651.72 / NBRC 13350 / KCC S-0626 / ISP 5235): griI, 2-amino-4,5-dihydroxy-6-oxo-7-(phosphonooxy)heptanoate synthase (B1VTI8)

Literature: PMID:17003031
